foxq1a (ZFIN:ZDB-GENE-070424-74)
Organism: Danio rerio
Type: Gene Ontology causal activity model

Annotated activities:
- foxq1a acts causally upstream of or within response to xenobiotic stimulus [direct assay: PMID 20055451]